Transport in Streptomyces albus J1074 (part 1 of 2)
Subsystem of Salb-GEM, a genome-scale metabolic model of Streptomyces albus J1074. It holds 168 reactions and 278 genes.
The model file names no subsystems; reactions are grouped by the subsystem or pathway that their identifiers have in BiGG, VMH, KEGG or MetaCyc, so a group may be only a fragment of its pathway.

1. 1,4-alpha-D-glucan transport via ABC system (14GLUCANabc)
   1,4-alpha-D-glucan [extracellular] + ATP [cytoplasm] + H2O [cytoplasm] -> 1,4-alpha-D-glucan [cytoplasm] + ADP [cytoplasm] + H+ [cytoplasm] + Phosphate [cytoplasm]
   Genes: (XNR_4646 and XNR_4645 and XNR_4644 and XNR_1176) or XNR_1804 or XNR_2552 or XNR_5211
   Note: Included by getModelFromHomology

2. 5-Dehydro-D-gluconate transport via proton symport, reversible (5DGLCNt2r)
   5-Dehydro-D-gluconate [extracellular] + H+ [extracellular] <-> 5-Dehydro-D-gluconate [cytoplasm] + H+ [cytoplasm]
   Genes: XNR_5145 or XNR_5791
   Note: Included by getModelFromHomology

3. D-arabinitol transport via ABC system (ABTabc)
   D-Arabinitol [extracellular] + ATP [cytoplasm] + H2O [cytoplasm] -> D-Arabinitol [cytoplasm] + ADP [cytoplasm] + H+ [cytoplasm] + Phosphate [cytoplasm]
   Genes: (XNR_0970 and XNR_0971 and XNR_0969 and XNR_1176) or XNR_1804 or XNR_2552 or XNR_5211
   Note: Included by getModelFromHomology

4. Na+/Acetate symport (ACt4)
   Acetate [extracellular] + Sodium [extracellular] -> Acetate [cytoplasm] + Sodium [cytoplasm]
   Genes: XNR_1036 or XNR_4998
   Note: Included by getModelFromHomology

5. L-alanine transport via ABC system (ALAabc)
   L-Alanine [extracellular] + ATP [cytoplasm] + H2O [cytoplasm] -> ADP [cytoplasm] + L-Alanine [cytoplasm] + H+ [cytoplasm] + Phosphate [cytoplasm]
   Genes: XNR_4872 and XNR_4871 and XNR_4874 and XNR_4873 and XNR_4875
   Note: Included by getModelFromHomology

6. L-arabinose transport via ABC system (ARBabc), EC 3.6.3.17
   L-Arabinose [extracellular] + ATP [cytoplasm] + H2O [cytoplasm] -> ADP [cytoplasm] + L-Arabinose [cytoplasm] + H+ [cytoplasm] + Phosphate [cytoplasm]
   Genes: XNR_0373 or XNR_0394 or XNR_0902 or XNR_3316 or XNR_0373 or XNR_0394 or XNR_0902 or XNR_1680 or (XNR_3316 and XNR_0393 and XNR_0392)
   Note: Included by getModelFromHomology

7. L-arabinose transport via proton symport (ARBt2r)
   L-Arabinose [extracellular] + H+ [extracellular] <-> L-Arabinose [cytoplasm] + H+ [cytoplasm]
   Genes: XNR_0373 or XNR_0394 or XNR_0902 or XNR_1680 or (XNR_3316 and XNR_2561)
   Note: Included by getModelFromHomology

8. L-arginine transport out via proton antiport (ARGt3)
   L-Arginine [cytoplasm] + H+ [extracellular] -> L-Arginine [extracellular] + H+ [cytoplasm]
   Genes: XNR_5513
   Note: Included by getModelFromHomology

9. L-asparagine reversible transport via proton symport (ASNt2r)
   L-Asparagine [extracellular] + H+ [extracellular] <-> L-Asparagine [cytoplasm] + H+ [cytoplasm]
   Genes: XNR_1788
   Note: Included by getModelFromHomology

10. L-aspartate transport via ABC system (ASPabc), EC 3.6.3.21
   L-Aspartate [extracellular] + ATP [cytoplasm] + H2O [cytoplasm] -> ADP [cytoplasm] + L-Aspartate [cytoplasm] + H+ [cytoplasm] + Phosphate [cytoplasm]
   Genes: XNR_0501 or XNR_1082 or XNR_1541 or XNR_1734 or XNR_5081 or (XNR_5288 and XNR_0498) or (XNR_1085 and XNR_1084 and XNR_0500) or XNR_1083
   Note: Included by getModelFromHomology

11. L-aspartate transport in via proton symport (ASPt2r)
   L-Aspartate [extracellular] + H+ [extracellular] -> L-Aspartate [cytoplasm] + H+ [cytoplasm]
   Genes: XNR_3572
   Note: Included by getModelFromHomology

12. beta-alanine transport in via proton symport (BALAt2)
   beta-Alanine [extracellular] + H+ [extracellular] -> beta-Alanine [cytoplasm] + H+ [cytoplasm]
   Genes: XNR_1788
   Note: Included by getModelFromHomology

13. Cobinamide transport via ABC system (uptake) (CBIabc), EC 3.6.3.33
   ATP [cytoplasm] + Cobinamide [extracellular] + H2O [cytoplasm] -> ADP [cytoplasm] + Cobinamide [cytoplasm] + H+ [cytoplasm] + Phosphate [cytoplasm]
   Genes: XNR_2612 or XNR_4612
   Note: Included by getModelFromHomology

14. Cadmium (Cd+2) ABC transporter (CD2abc)
   ATP [cytoplasm] + Cadmium [cytoplasm] + H2O [cytoplasm] -> ADP [cytoplasm] + Cadmium [extracellular] + H+ [cytoplasm] + Phosphate [cytoplasm]
   Genes: XNR_0328 or XNR_0890 or XNR_4232
   Note: Included by getModelFromHomology

15. cellobiose transport via ABC system (CELLBabc)
   ATP [cytoplasm] + Cellobiose [extracellular] + H2O [cytoplasm] -> ADP [cytoplasm] + Cellobiose [cytoplasm] + H+ [cytoplasm] + Phosphate [cytoplasm]
   Genes: XNR_1975 or (XNR_4172 and XNR_1974) or (XNR_4171 and XNR_1976) or (XNR_4173 and XNR_1176) or XNR_1804 or XNR_2552 or XNR_5211 or XNR_1975 or (XNR_4172 and XNR_1974) or (XNR_4171 and XNR_1976) or (XNR_4173 and XNR_1176) or XNR_1804 or XNR_2552 or XNR_5211
   Note: Included by getModelFromHomology

16. choline transport via ABC system (CHLabc)
   ATP [cytoplasm] + Choline [extracellular] + H2O [cytoplasm] -> ADP [cytoplasm] + Choline [cytoplasm] + H+ [cytoplasm] + Phosphate [cytoplasm]
   Genes: XNR_1804 or XNR_2552 or XNR_3437 or XNR_3883 or XNR_5211 or (XNR_5813 and XNR_1803 and XNR_1805 and XNR_1806)
   Note: Included by getModelFromHomology

17. ferricoelichelin transport via ABC system (COELICHELINabc), EC 3.6.3.34
   ATP [cytoplasm] + Ferricoelichelin [extracellular] + H2O [cytoplasm] -> ADP [cytoplasm] + Ferricoelichelin [cytoplasm] + H+ [cytoplasm] + Phosphate [cytoplasm]
   Genes: (XNR_2613 and XNR_0691) or (XNR_2612 and XNR_0138) or XNR_0453 or XNR_0692 or XNR_0852 or XNR_2334 or XNR_2611 or XNR_3153 or (XNR_4613 and XNR_2612) or (XNR_4612 and XNR_4611)
   Note: Included by getModelFromHomology

18. Copper (Cu +1) ABC transporter (CU1abc)
   ATP [cytoplasm] + Cu+ [cytoplasm] + H2O [cytoplasm] -> ADP [cytoplasm] + Cu+ [extracellular] + H+ [cytoplasm] + Phosphate [cytoplasm]
   Genes: XNR_0890 or XNR_4232
   Note: Included by getModelFromHomology

19. Copper (Cu+2) ABC transporter (CU2abc)
   ATP [cytoplasm] + Cu2+ [cytoplasm] + H2O [cytoplasm] -> ADP [cytoplasm] + Cu2+ [extracellular] + H+ [cytoplasm] + Phosphate [cytoplasm]
   Genes: XNR_0328 or XNR_4232
   Note: Included by getModelFromHomology

20. D-alanine transport in via proton symport (DALAt2r)
   D-Alanine [extracellular] + H+ [extracellular] -> D-Alanine [cytoplasm] + H+ [cytoplasm]
   Genes: XNR_1788
   Note: Included by getModelFromHomology

21. enterobactin exporter EntS (ENTERt)
   enterobactin [cytoplasm] -> enterobactin [extracellular]
   Genes: XNR_4499 or XNR_5756
   Note: Included by getModelFromHomology

22. D-fructose transport via PEP:Pyr PTS (FRUpts)
   D-Fructose [extracellular] + Phosphoenolpyruvate [cytoplasm] -> D-Fructose 1-phosphate [cytoplasm] + Pyruvate [cytoplasm]
   Genes: (XNR_0311 and XNR_0030) or (XNR_5450 and XNR_1023) or (XNR_0028 and XNR_0030) or (XNR_5450 and XNR_1023)
   Note: Included by getModelFromHomology

23. galactose transport via ABC system (GALabc), EC 3.6.3.17
   ATP [cytoplasm] + D-Galactose [extracellular] + H2O [cytoplasm] -> ADP [cytoplasm] + D-Galactose [cytoplasm] + H+ [cytoplasm] + Phosphate [cytoplasm]
   Genes: XNR_3976 or XNR_3977
   Note: Included by getModelFromHomology

24. D-gluconate transport via proton symport, reversible (GLCNt2r)
   D-Gluconate [extracellular] + H+ [extracellular] <-> D-Gluconate [cytoplasm] + H+ [cytoplasm]
   Genes: XNR_5145 or XNR_5791
   Note: Included by getModelFromHomology

25. L-glutamine transport via ABC system (GLNabc), EC 3.6.3.21
   ATP [cytoplasm] + L-Glutamine [extracellular] + H2O [cytoplasm] -> ADP [cytoplasm] + L-Glutamine [cytoplasm] + H+ [cytoplasm] + Phosphate [cytoplasm]
   Genes: (XNR_4282 and XNR_0501) or XNR_1082 or XNR_1541 or XNR_1734 or XNR_5081 or (XNR_5288 and XNR_1540) or (XNR_5078 and XNR_1539)
   Note: Included by getModelFromHomology

26. L-glutamate transport via ABC system (GLUabc), EC 3.6.3.21
   ATP [cytoplasm] + L-Glutamate [extracellular] + H2O [cytoplasm] -> ADP [cytoplasm] + L-Glutamate [cytoplasm] + H+ [cytoplasm] + Phosphate [cytoplasm]
   Genes: XNR_0501 or XNR_1082 or XNR_1541 or XNR_1734 or XNR_5081 or (XNR_5288 and XNR_0498) or (XNR_1085 and XNR_1084 and XNR_0500) or XNR_1083
   Note: Included by getModelFromHomology

27. L-glutamate transport via proton symport, reversible (GLUt2r)
   L-Glutamate [extracellular] + H+ [extracellular] <-> L-Glutamate [cytoplasm] + H+ [cytoplasm]
   Genes: XNR_0725 and XNR_4289 and XNR_3572
   Note: Included by getModelFromHomology

28. Glycine betaine transport via ABC system (GLYBabc)
   ATP [cytoplasm] + Glycine betaine [extracellular] + H2O [cytoplasm] -> ADP [cytoplasm] + Glycine betaine [cytoplasm] + H+ [cytoplasm] + Phosphate [cytoplasm]
   Genes: XNR_1804 or XNR_2552 or XNR_3437 or XNR_3883 or XNR_5211 or (XNR_5813 and XNR_1803 and XNR_1805 and XNR_1806) or XNR_3806
   Note: Included by getModelFromHomology

29. Glycine betaine transport via proton symport (GLYBt2r)
   Glycine betaine [extracellular] + H+ [extracellular] -> Glycine betaine [cytoplasm] + H+ [cytoplasm]
   Genes: XNR_1775
   Note: Included by getModelFromHomology

30. D-glycerate transport via sodium symport (GLYCAt3)
   (R)-Glycerate [extracellular] + Sodium [extracellular] -> (R)-Glycerate [cytoplasm] + Sodium [cytoplasm]
   Genes: XNR_4736
   Note: Included by getModelFromHomology

31. glycolate transport via sodium symport (GLYCLTt4)
   Glycolate [extracellular] + Sodium [extracellular] -> Glycolate [cytoplasm] + Sodium [cytoplasm]
   Genes: XNR_1036 or XNR_4998
   Note: Included by getModelFromHomology

32. L-histidine reversible transport via proton symport (HISt2r)
   H+ [extracellular] + L-Histidine [extracellular] <-> H+ [cytoplasm] + L-Histidine [cytoplasm]
   Genes: XNR_1788
   Note: Included by getModelFromHomology

33. L-homoserineserine efflux via proton symport (HOMt2)
   H+ [extracellular] + L-Homoserine [cytoplasm] -> H+ [cytoplasm] + L-Homoserine [extracellular]
   Genes: XNR_2280
   Note: Included by getModelFromHomology

34. L-isoleucine transport via ABC system (ILEabc)
   ATP [cytoplasm] + H2O [cytoplasm] + L-Isoleucine [extracellular] -> ADP [cytoplasm] + H+ [cytoplasm] + L-Isoleucine [cytoplasm] + Phosphate [cytoplasm]
   Genes: XNR_4872 and XNR_4871 and XNR_4874 and XNR_4873 and XNR_4875
   Note: Included by getModelFromHomology

35. L-isoleucine transport via proton symport (ILEt2r)
   H+ [extracellular] + L-Isoleucine [extracellular] <-> H+ [cytoplasm] + L-Isoleucine [cytoplasm]
   Note: Transport reactions without gene associations to test for growth in draft model

36. Na+/myo-inositol symporter (INOSTt4)
   myo-Inositol [extracellular] + Sodium [extracellular] -> myo-Inositol [cytoplasm] + Sodium [cytoplasm]
   Genes: XNR_2079 or XNR_5647
   Note: Included by getModelFromHomology

37. inosine transport in via proton symport, reversible (INSt2)
   H+ [extracellular] + Inosine [extracellular] <-> H+ [cytoplasm] + Inosine [cytoplasm]
   Genes: XNR_2375 or XNR_3136 or XNR_4108
   Note: Included by getModelFromHomology

38. Potassium ABC transporter (Kabc), EC 3.6.3.10, 3.6.3.12
   ATP [cytoplasm] + H2O [cytoplasm] + potassium [extracellular] -> ADP [cytoplasm] + H+ [cytoplasm] + potassium [cytoplasm] + Phosphate [cytoplasm]
   Genes: XNR_0329 or (XNR_1366 and XNR_0330) or (XNR_1365 and XNR_0330) or XNR_1364
   Note: Included by getModelFromHomology

39. L-alanyl-D-glutamate transport in via proton symport (LALADGLUt)
   L-alanine-D-glutamate [extracellular] + H+ [extracellular] -> L-alanine-D-glutamate [cytoplasm] + H+ [cytoplasm]
   Genes: XNR_1964
   Note: Included by getModelFromHomology

40. L-leucine transport via ABC system (LEUabc)
   ATP [cytoplasm] + H2O [cytoplasm] + L-Leucine [extracellular] -> ADP [cytoplasm] + H+ [cytoplasm] + L-Leucine [cytoplasm] + Phosphate [cytoplasm]
   Genes: XNR_4872 and XNR_4871 and XNR_4874 and XNR_4873 and XNR_4875
   Note: Included by getModelFromHomology

41. L-leucine transport via proton symport (LEUt2r)
   H+ [extracellular] + L-Leucine [extracellular] <-> H+ [cytoplasm] + L-Leucine [cytoplasm]
   Note: Transport reactions without gene associations to test for growth in draft model

42. L-lysine transport out via proton antiport (LYSt3r)
   H+ [extracellular] + L-Lysine [cytoplasm] -> H+ [cytoplasm] + L-Lysine [extracellular]
   Genes: XNR_5513
   Note: Included by getModelFromHomology

43. maltohexaose transport via ABC system (MALTHXabc)
   ATP [cytoplasm] + H2O [cytoplasm] + Maltohexaose [extracellular] -> ADP [cytoplasm] + H+ [cytoplasm] + Maltohexaose [cytoplasm] + Phosphate [cytoplasm]
   Genes: (XNR_4646 and XNR_4645 and XNR_4644 and XNR_1176) or XNR_1804 or XNR_2552 or XNR_5211
   Note: Included by getModelFromHomology

44. Maltotriose transport via ABC system (MALTTRabc), EC 3.6.3
   ATP [cytoplasm] + H2O [cytoplasm] + Maltotriose [extracellular] -> ADP [cytoplasm] + H+ [cytoplasm] + Maltotriose [cytoplasm] + Phosphate [cytoplasm]
   Genes: (XNR_4646 and XNR_4645 and XNR_4644 and XNR_1176) or XNR_1804 or XNR_2552 or XNR_5211
   Note: Included by getModelFromHomology

45. maltose transport via ABC system (MALTabc), EC 3.6.3.19
   ATP [cytoplasm] + H2O [cytoplasm] + Maltose [extracellular] -> ADP [cytoplasm] + H+ [cytoplasm] + Maltose [cytoplasm] + Phosphate [cytoplasm]
   Genes: (XNR_4646 and XNR_4645 and XNR_4644 and XNR_1176) or XNR_1804 or XNR_2552 or XNR_5211
   Note: Included by getModelFromHomology

46. L-methionine transport via ABC system (METabc)
   ATP [cytoplasm] + H2O [cytoplasm] + L-Methionine [extracellular] -> ADP [cytoplasm] + H+ [cytoplasm] + L-Methionine [cytoplasm] + Phosphate [cytoplasm]
   Genes: XNR_1138 or XNR_1139 or XNR_1156 or XNR_1351 or XNR_1352 or XNR_1691 or XNR_1692 or XNR_1696 or XNR_1697 or XNR_5801 or XNR_5824 or XNR_0501 or XNR_1082 or XNR_1541 or XNR_1734 or (XNR_5288 and XNR_5289 and XNR_5290) or XNR_5291
   Note: Included by getModelFromHomology

47. magnesium (+2) transport in via diffusion (MG2t)
   magnesium [extracellular] -> magnesium [cytoplasm]
   Genes: XNR_1645 or XNR_5160
   Note: Included by getModelFromHomology

48. Magnesium (Mg+2) ABC transporter  (uptake) (MG2uabc)
   ATP [cytoplasm] + H2O [cytoplasm] + magnesium [extracellular] -> ADP [cytoplasm] + H+ [cytoplasm] + magnesium [cytoplasm] + Phosphate [cytoplasm]
   Genes: XNR_0117 or XNR_2317
   Note: Included by getModelFromHomology

49. mannitol transport via ABC system (MNLabc)
   ATP [cytoplasm] + H2O [cytoplasm] + D-Mannitol [extracellular] -> ADP [cytoplasm] + H+ [cytoplasm] + D-Mannitol [cytoplasm] + Phosphate [cytoplasm]
   Genes: (XNR_0970 and XNR_0971 and XNR_0969 and XNR_1176) or XNR_1804 or XNR_2552 or XNR_5211
   Note: Included by getModelFromHomology

50. molybdate transport via ABC system (MOBDabc), EC 3.6.3.29
   ATP [cytoplasm] + H2O [cytoplasm] + Molybdate [extracellular] -> ADP [cytoplasm] + H+ [cytoplasm] + Molybdate [cytoplasm] + Phosphate [cytoplasm]
   Genes: XNR_1192 or (XNR_3097 and XNR_3097 and XNR_3096) or XNR_0470 or XNR_3162 or XNR_3295
   Note: Included by getModelFromHomology

51. sodium proton antiporter (H:NA is 2) (NAt3_2)
   2 H+ [extracellular] + Sodium [cytoplasm] -> 2 H+ [cytoplasm] + Sodium [extracellular]
   Genes: XNR_2721
   Note: Included by getModelFromHomology

52. nitrate transport in via nitrite antiport (NO3t7)
   Nitrite [cytoplasm] + Nitrate [extracellular] -> Nitrite [extracellular] + Nitrate [cytoplasm]
   Genes: XNR_3072
   Note: Included by getModelFromHomology

53. Orotate transport via proton symport (2 H) (OROTt2_2)
   2 H+ [extracellular] + Orotate [extracellular] -> 2 H+ [cytoplasm] + Orotate [cytoplasm]
   Genes: XNR_1404
   Note: Included by getModelFromHomology

54. L-phenylalanine reversible transport via proton symport (PHEt2r)
   H+ [extracellular] + L-Phenylalanine [extracellular] <-> H+ [cytoplasm] + L-Phenylalanine [cytoplasm]
   Genes: XNR_1788
   Note: Included by getModelFromHomology

55. inorganic diphosphatase (one proton translocation) (PPA_1), EC 3.6.1.1
   H2O [cytoplasm] + Diphosphate [cytoplasm] -> H+ [extracellular] + 2 Phosphate [cytoplasm]
   Genes: XNR_3425
   Note: Included by getModelFromHomology

56. L-proline transport via ABC system (PROabc)
   ATP [cytoplasm] + H2O [cytoplasm] + L-Proline [extracellular] -> ADP [cytoplasm] + H+ [cytoplasm] + Phosphate [cytoplasm] + L-Proline [cytoplasm]
   Genes: XNR_1804 or XNR_3437 or XNR_3883 or XNR_5211 or (XNR_5813 and XNR_3884 and XNR_3885) or XNR_1804 or XNR_3437 or XNR_3883 or XNR_5211 or XNR_5288 or (XNR_5813 and XNR_5212)
   Note: Included by getModelFromHomology

57. putrescine transport via ABC system (PTRCabc), EC 3.6.3.31
   ATP [cytoplasm] + H2O [cytoplasm] + Putrescine [extracellular] -> ADP [cytoplasm] + H+ [cytoplasm] + Phosphate [cytoplasm] + Putrescine [cytoplasm]
   Genes: XNR_1176 or (XNR_2552 and XNR_1175 and XNR_1174 and XNR_1177) or (XNR_1183 and XNR_1177) or XNR_1183
   Note: Included by getModelFromHomology

58. phosphate transport via ABC system (uptake) (Piabc)
   ATP [cytoplasm] + H2O [cytoplasm] + Phosphate [extracellular] -> ADP [cytoplasm] + H+ [cytoplasm] + 2 Phosphate [cytoplasm]
   Genes: XNR_3245 and XNR_3246 and XNR_3247 and XNR_3248
   Note: Included by getModelFromHomology

59. D-ribose transport via ABC system (RIBabc), EC 3.6.3.17
   ATP [cytoplasm] + H2O [cytoplasm] + D-Ribose [extracellular] -> ADP [cytoplasm] + H+ [cytoplasm] + Phosphate [cytoplasm] + D-Ribose [cytoplasm]
   Genes: XNR_3317 or XNR_0555 or XNR_0554 or XNR_0774 or XNR_0373 or XNR_0394 or XNR_0902 or XNR_1680 or (XNR_3316 and XNR_0372 and XNR_0370) or XNR_0554 or (XNR_0774 and XNR_0555 and XNR_0556)
   Note: Included by getModelFromHomology

60. D-sorbitol transport via ABC system (SBTabc)
   ATP [cytoplasm] + H2O [cytoplasm] + D-Sorbitol [extracellular] -> ADP [cytoplasm] + H+ [cytoplasm] + Phosphate [cytoplasm] + D-Sorbitol [cytoplasm]
   Genes: (XNR_0970 and XNR_0971 and XNR_0969 and XNR_1176) or XNR_1804 or XNR_2552 or XNR_5211
   Note: Included by getModelFromHomology

61. shikimate transport in via proton symport (SKMt2)
   H+ [extracellular] + Shikimate [extracellular] -> H+ [cytoplasm] + Shikimate [cytoplasm]
   Genes: XNR_0053 or XNR_3178
   Note: Included by getModelFromHomology

62. sulfate transport in via proton symport (SO4t2)
   H+ [extracellular] + Sulfate [extracellular] -> H+ [cytoplasm] + Sulfate [cytoplasm]
   Genes: XNR_3546
   Note: Included by getModelFromHomology

63. sulfate transport via ABC system (SULabc), EC 3.6.3.25
   ATP [cytoplasm] + H2O [cytoplasm] + Sulfate [extracellular] -> ADP [cytoplasm] + H+ [cytoplasm] + Phosphate [cytoplasm] + Sulfate [cytoplasm]
   Genes: XNR_1192 or (XNR_3097 and XNR_3097 and XNR_3096)
   Note: Included by getModelFromHomology

64. taurine transport via ABC system (TAURabc), EC 3.6.3.36
   ATP [cytoplasm] + H2O [cytoplasm] + Taurine [extracellular] -> ADP [cytoplasm] + H+ [cytoplasm] + Phosphate [cytoplasm] + Taurine [cytoplasm]
   Genes: XNR_0719
   Note: Included by getModelFromHomology

65. thiamine transport via ABC system (THMabc)
   ATP [cytoplasm] + H2O [cytoplasm] + Thiamin [extracellular] -> ADP [cytoplasm] + H+ [cytoplasm] + Phosphate [cytoplasm] + Thiamin [cytoplasm]
   Genes: XNR_0673 or XNR_1176 or (XNR_1192 and XNR_1193 and XNR_1194)
   Note: Included by getModelFromHomology

66. L-threonine efflux transport via proton antiport (THRt2)
   H+ [extracellular] + L-Threonine [cytoplasm] -> H+ [cytoplasm] + L-Threonine [extracellular]
   Genes: XNR_2280
   Note: Included by getModelFromHomology

67. trehalose transport via ABC system (TREabc)
   ATP [cytoplasm] + H2O [cytoplasm] + Trehalose [extracellular] -> ADP [cytoplasm] + H+ [cytoplasm] + Phosphate [cytoplasm] + Trehalose [cytoplasm]
   Genes: XNR_5606 and XNR_5607 and XNR_5605
   Note: Included by getModelFromHomology

68. L-tryptophan reversible transport via proton symport (TRPt2r)
   H+ [extracellular] + L-Tryptophan [extracellular] <-> H+ [cytoplasm] + L-Tryptophan [cytoplasm]
   Genes: XNR_1788
   Note: Included by getModelFromHomology

69. tungstate transport via ABC system (TUNGSabc)
   ATP [cytoplasm] + H2O [cytoplasm] + Tungstate [extracellular] -> ADP [cytoplasm] + H+ [cytoplasm] + Phosphate [cytoplasm] + Tungstate [cytoplasm]
   Genes: XNR_1192 or (XNR_3097 and XNR_3097 and XNR_3096)
   Note: Included by getModelFromHomology

70. L-tyrosine reversible transport via proton symport (TYRt2r)
   H+ [extracellular] + L-Tyrosine [extracellular] <-> H+ [cytoplasm] + L-Tyrosine [cytoplasm]
   Genes: XNR_1788
   Note: Included by getModelFromHomology

71. uracil transport in via proton symport, reversible (URAt2)
   H+ [extracellular] + Uracil [extracellular] <-> H+ [cytoplasm] + Uracil [cytoplasm]
   Genes: XNR_5400
   Note: Included by getModelFromHomology

72. L-valine transport via ABC system (VALabc)
   ATP [cytoplasm] + H2O [cytoplasm] + L-Valine [extracellular] -> ADP [cytoplasm] + H+ [cytoplasm] + Phosphate [cytoplasm] + L-Valine [cytoplasm]
   Genes: XNR_4872 and XNR_4871 and XNR_4874 and XNR_4873 and XNR_4875
   Note: Included by getModelFromHomology

73. L-valine transport via proton symport (VALt2r)
   H+ [extracellular] + L-Valine [extracellular] <-> H+ [cytoplasm] + L-Valine [cytoplasm]
   Note: Transport reactions without gene associations to test for growth in draft model

74. xanthine transport in via proton symport (XANt2)
   H+ [extracellular] + Xanthine [extracellular] -> H+ [cytoplasm] + Xanthine [cytoplasm]
   Genes: XNR_0107 or XNR_0631 or XNR_0960
   Note: Included by getModelFromHomology

75. teichoic acid transporter (tcaABC), EC 3.6.3.40
   ATP [cytoplasm] + glycerol teichoic acid (n=25), unlinked, glucose substituted [cytoplasm] + H2O [cytoplasm] -> ADP [cytoplasm] + glycerolteichoicacid(n=25),unlinked,glucosesubstituted [extracellular] + H+ [cytoplasm] + Phosphate [cytoplasm]
   Genes: XNR_0273
   Note: Included by getModelFromHomology

76. Actinorhodin transport via ABC system (ACTabc)
   Actinorhodin [cytoplasm] + ATP [cytoplasm] + H2O [cytoplasm] -> Actinorhodin [extracellular] + ADP [cytoplasm] + H+ [cytoplasm] + Phosphate [cytoplasm]
   Genes: XNR_0315 or XNR_2329 or XNR_2330 or XNR_4227 or XNR_4473 or XNR_5555
   Note: Included by getModelFromHomology

77. Actinorhodin transport by facilitated diffusion (ACTdiff)
   Actinorhodin [cytoplasm] <-> Actinorhodin [extracellular]
   Genes: XNR_2137
   Note: Included by getModelFromHomology

78. Acorbate transport via PEP:Pyr PTS (ASCpts)
   ascorbate [extracellular] + Phosphoenolpyruvate [cytoplasm] -> L-ascorbate 6-phosphate [cytoplasm] + Pyruvate [cytoplasm]
   Genes: XNR_0310
   Note: Included by getModelFromHomology

79. Biotin transport via ABC system (BTNt)
   ATP [cytoplasm] + Biotin [extracellular] + H2O [cytoplasm] -> ADP [cytoplasm] + Biotin [cytoplasm] + H+ [cytoplasm] + Phosphate [cytoplasm]
   Genes: XNR_4314
   Note: Included by getModelFromHomology

80. Catechol transport via facilitated diffusion (CATECHOLt)
   CATECHOL [extracellular] <-> CATECHOL [cytoplasm]
   Genes: XNR_2261
   Note: Included by getModelFromHomology

81. Choline transport via sodium symport (CHLNAt1)
   Choline [extracellular] + Sodium [extracellular] -> Choline [cytoplasm] + Sodium [cytoplasm]
   Genes: XNR_5274
   Note: Included by getModelFromHomology

82. cyanate transport via facilitated diffusion (Cyt)
   cyanate [extracellular] <-> cyanate [cytoplasm]
   Genes: XNR_5011
   Note: Included by getModelFromHomology

83. 2-oxoethylphosphonate transport via ABC system (DESabc)
   ATP [cytoplasm] + 2-oxoethylphosphonate [extracellular] + H2O [cytoplasm] -> ADP [cytoplasm] + 2-oxoethylphosphonate [cytoplasm] + H+ [cytoplasm] + Phosphate [cytoplasm]
   Genes: XNR_0138 or XNR_0453 or XNR_0520 or XNR_0852 or XNR_0936 or XNR_1079 or XNR_2334 or XNR_3153 or XNR_5771
   Note: Included by getModelFromHomology

84. enterobactin transport via facilitated diffusion (ENTBACTINt)
   enterobactin [cytoplasm] <-> enterobactin [extracellular]
   Genes: (XNR_2986 and XNR_5756) or (XNR_2986 and XNR_4499) or (XNR_2986 and XNR_4569) or XNR_5707 or (XNR_2312 and XNR_5756) or (XNR_2312 and XNR_4499) or (XNR_2312 and XNR_4569) or XNR_5707
   Note: Included by getModelFromHomology

85. chitobiose transport via facilitated diffsuion (FBae1)
   chitobiose [cytoplasm] -> chitobiose [extracellular]
   Genes: XNR_5782
   Note: Included by getModelFromHomology

86. Transport of ferric-enterobactin complex (FENTEROabc)
   ATP [cytoplasm] + Fe-enerobactin [extracellular] + H2O [cytoplasm] -> ADP [cytoplasm] + Fe-enerobactin [cytoplasm] + H+ [cytoplasm] + Phosphate [cytoplasm]
   Genes: XNR_0452 or XNR_0521 or XNR_2335 or XNR_3152
   Note: Included by getModelFromHomology

87. Ferricytochrome transport via ABC system (FICYTabc)
   ATP [cytoplasm] + Ferricytochrome c [cytoplasm] + H2O [cytoplasm] -> ADP [cytoplasm] + Ferricytochrome c [extracellular] + H+ [cytoplasm] + Phosphate [cytoplasm]
   Genes: XNR_3561
   Note: Included by getModelFromHomology

88. Fucose transport via proton symport (FUCOSEt)
   fucose [extracellular] + H+ [extracellular] -> fucose [cytoplasm] + H+ [cytoplasm]
   Genes: XNR_0896
   Note: Included by getModelFromHomology

89. fusaric acid transport via facilitated diffusion (FUSt)
   fusaric acid [extracellular] <-> fusaric acid [cytoplasm]
   Genes: XNR_0098 or XNR_0131 or XNR_3262
   Note: Included by getModelFromHomology

90. Oxidized glutathione (GTHOXabc)
   ATP [cytoplasm] + Oxidized glutathione [extracellular] + H2O [cytoplasm] -> ADP [cytoplasm] + Oxidized glutathione [cytoplasm] + H+ [cytoplasm] + Phosphate [cytoplasm]
   Genes: XNR_2563 or XNR_5173 or XNR_5494
   Note: Included by getModelFromHomology

91. Heme transport via ABC system (HEMabc)
   ATP [cytoplasm] + H2O [cytoplasm] + Heme O [extracellular] -> ADP [cytoplasm] + H+ [cytoplasm] + Heme O [cytoplasm] + Phosphate [cytoplasm]
   Genes: XNR_0290 or XNR_0464 or XNR_1814 or XNR_2713 or XNR_4097 or XNR_4268 or XNR_4980
   Note: Included by getModelFromHomology

92. Iron (II) coupled Heme transport (FeHemu)
   ATP [cytoplasm] + Fe2+ [extracellular] + H2O [cytoplasm] + Heme O [cytoplasm] -> ADP [cytoplasm] + Fe2+ [cytoplasm] + Heme A [cytoplasm] + Phosphate [cytoplasm]
   Genes: XNR_2920
   Note: Included by getModelFromHomology

93. iron (Fe+2) transport out via proton antiport (FE2t3)
   Fe2+ [cytoplasm] + H+ [extracellular] -> Fe2+ [extracellular] + H+ [cytoplasm]
   Genes: XNR_0280 or XNR_4218
   Note: Included by getModelFromHomology

94. iron (II) transport in via proton symport (FE2t2)
   Fe2+ [extracellular] + H+ [extracellular] -> Fe2+ [cytoplasm] + H+ [cytoplasm]
   Genes: XNR_4089
   Note: Included by getModelFromHomology

95. GTP driven iron (II) transport (FEt)
   Fe2+ [extracellular] + GTP [cytoplasm] + H2O [cytoplasm] -> Fe2+ [cytoplasm] + GDP [cytoplasm] + H+ [cytoplasm] + Phosphate [cytoplasm]
   Genes: XNR_4407
   Note: Included by getModelFromHomology

96. Facilitated diffusion of iron (II) (Fe2)
   Fe2+ [extracellular] -> Fe2+ [cytoplasm]
   Note: Included for functional fructose metabolism

97. Histidine transport via PEP:Pyr PTS (HISpep)
   L-Histidine [extracellular] + Phosphoenolpyruvate [cytoplasm] -> protein N(pi)-phospho-L-histidine [cytoplasm] + Pyruvate [cytoplasm]
   Genes: XNR_0030 or XNR_5450
   Note: Included by getModelFromHomology

98. dibromoindigo transport via facilitated diffusion (INDIGt)
   6,6'-dibromoindigo [extracellular] <-> 6,6'-dibromoindigo [cytoplasm]
   Genes: XNR_5632
   Note: Included by getModelFromHomology

99. LPS transport via ABC system (LPSabc)
   ATP [cytoplasm] + H2O [cytoplasm] + Lipopolysaccharide [extracellular] -> ADP [cytoplasm] + H+ [cytoplasm] + Lipopolysaccharide [cytoplasm] + Phosphate [cytoplasm]
   Genes: XNR_5588 or XNR_2424 or XNR_2470 or XNR_4271 or XNR_0978 or XNR_1996 or XNR_0978 or XNR_1996 or XNR_2741 or XNR_4123 or XNR_1385 or XNR_1138 or XNR_1156 or XNR_1352 or XNR_1692 or XNR_1696 or XNR_1697 or XNR_5801 or (XNR_1188 and XNR_3974)
   Note: Included by getModelFromHomology

100. Melibiose transport via ABC system (MELIBabc)
   ATP [cytoplasm] + H2O [cytoplasm] + Melibiose [extracellular] -> ADP [cytoplasm] + H+ [cytoplasm] + Melibiose [cytoplasm] + Phosphate [cytoplasm]
   Genes: XNR_2552
   Note: Included by getModelFromHomology

101. Methylenomycin A transport via proton antiport (MMYAt)
   methylenomycin A [extracellular] <-> methylenomycin A [cytoplasm]
   Genes: XNR_4573
   Note: Included by getModelFromHomology

102. Methylenomycin B transport via proton antiport (MMYBt)
   methylenomycin B [extracellular] <-> methylenomycin B [cytoplasm]
   Genes: XNR_4573
   Note: Included by getModelFromHomology

103. Oleandomycin transport via ABC system (OMYCINabc)
   ATP [cytoplasm] + H2O [cytoplasm] + oleandomycin [extracellular] -> ADP [cytoplasm] + H+ [cytoplasm] + oleandomycin [cytoplasm] + Phosphate [cytoplasm]
   Genes: XNR_4577
   Note: Included by getModelFromHomology

104. oxalate:formate transport via proton symport (OXOFORMATEt)
   H+ [extracellular] + oxalate:formate [extracellular] -> H+ [cytoplasm] + oxalate:formate [cytoplasm]
   Genes: XNR_0398
   Note: Included by getModelFromHomology

105. ABC system transport of SufBCD with bound [4Fe-4S] cluster (SUFBCD4abc)
   ATP [cytoplasm] + H2O [cytoplasm] + SufBCD with bound [4Fe-4S] cluster [extracellular] -> ADP [cytoplasm] + H+ [cytoplasm] + Phosphate [cytoplasm] + SufBCD with bound [4Fe-4S] cluster [cytoplasm]
   Genes: XNR_4937 or XNR_4938 or XNR_4940
   Note: Included by getModelFromHomology

106. ABC system transport of SufBCD with two bound [2Fe-2S] clusters (SUFBCDabc)
   ATP [cytoplasm] + H2O [cytoplasm] + SufBCD with two bound [2Fe-2S] clusters [extracellular] -> ADP [cytoplasm] + H+ [cytoplasm] + Phosphate [cytoplasm] + SufBCD with two bound [2Fe-2S] clusters [cytoplasm]
   Genes: XNR_4937 or XNR_4938 or XNR_4940
   Note: Included by getModelFromHomology

107. tellurite transport via facilitated diffusion (TELUt)
   dimethyl telluride [extracellular] <-> dimethyl telluride [cytoplasm]
   Genes: XNR_4531 or XNR_4908
   Note: Included by getModelFromHomology

108. Tellurite transport via facilitated diffusion (TELt)
   ethyl tellurac [extracellular] <-> ethyl tellurac [cytoplasm]
   Genes: XNR_4341 or XNR_5214
   Note: Included by getModelFromHomology

109. tetraphenylphosphonium transport via facilitated diffusion (TPPt)
   tetraphenylphosphonium [extracellular] -> tetraphenylphosphonium [cytoplasm]
   Genes: XNR_1590 or XNR_1771 or XNR_2101 or XNR_3669
   Note: Included by getModelFromHomology

110. Thiamine pyrophosphate transport via ABC system (XYLBabc)
   ATP [cytoplasm] + H2O [cytoplasm] + xylobiose [extracellular] -> ADP [cytoplasm] + H+ [cytoplasm] + Phosphate [cytoplasm] + xylobiose [cytoplasm]
   Genes: XNR_0162 and XNR_0161 and XNR_0160
   Note: Included by getModelFromHomology

111. 2-(hydroxymethyl)phenol transport in/out via proton symport (2HXMPt6)
   H+ [extracellular] + 2-(Hydroxymethyl)phenol [extracellular] <-> 2-(Hydroxymethyl)phenol [cytoplasm] + H+ [cytoplasm]
   Note: Transport reactions without gene associations to test for growth in draft model

112. 5-Methylthio-D-ribose transport via proton symport (5MTRt2)
   H+ [cytoplasm] + 5-Methylthio-D-ribose [cytoplasm] -> H+ [extracellular] + 5-Methylthio-D-ribose [extracellular]
   Note: Transport reactions without gene associations to test for growth in draft model

113. adenosine transport in via proton symport, reversible (ADNt2)
   Adenosine [extracellular] + H+ [extracellular] <-> Adenosine [cytoplasm] + H+ [cytoplasm]
   Note: Transport reactions without gene associations to test for growth in draft model

114. citrate transport out via proton antiport (CITt3)
   Citrate [cytoplasm] + H+ [extracellular] -> Citrate [extracellular] + H+ [cytoplasm]
   Note: Transport reactions without gene associations to test for growth in draft model

115. cytidine transport in via proton symport, reversible (CYTDt2)
   Cytidine [extracellular] + H+ [extracellular] <-> Cytidine [cytoplasm] + H+ [cytoplasm]
   Note: Transport reactions without gene associations to test for growth in draft model

116. Dihydroxyacetone transport via facilitated diffusion (DHAt)
   Dihydroxyacetone [extracellular] <-> Dihydroxyacetone [cytoplasm]
   Note: Transport reactions without gene associations to test for growth in draft model

117. D-serine transport via proton symport (DSERt2)
   H+ [extracellular] + D-serine [extracellular] <-> H+ [cytoplasm] + D-serine [cytoplasm]
   Note: Transport reactions without gene associations to test for growth in draft model

118. epimelibiose transport in via symport (EPMt2)
   H+ [extracellular] + Epimelibiose [extracellular] -> H+ [cytoplasm] + Epimelibiose [cytoplasm]
   Note: Transport reactions without gene associations to test for growth in draft model

119. desferrioxamine B secretion (FEOXAMBUt)
   H+ [extracellular] + Ferrioxamine B (unloaded) [cytoplasm] -> H+ [cytoplasm] + Ferrioxamine B (unloaded) [extracellular]
   Note: Transport reactions without gene associations to test for growth in draft model

120. desferrioxamine E secretion (FEOXAMEUt)
   Ferrioxamine E (unloaded) [cytoplasm] + H+ [extracellular] -> H+ [cytoplasm] + Ferrioxamine E (unloaded) [extracellular]
   Note: Transport reactions without gene associations to test for growth in draft model

121. 1-alpha-D-Galactosyl-myo-inositol transport in via symport (GALIt2)
   H+ [extracellular] + 1-alpha-D-Galactosyl-myo-inositol [extracellular] -> H+ [cytoplasm] + 1-alpha-D-Galactosyl-myo-inositol [cytoplasm]
   Note: Transport reactions without gene associations to test for growth in draft model

122. D-galactose transport in via proton symport (GALt2)
   D-Galactose [extracellular] + H+ [extracellular] -> D-Galactose [cytoplasm] + H+ [cytoplasm]
   Note: Transport reactions without gene associations to test for growth in draft model

123. galactosylglycerol transport in via symport (GGLt2)
   H+ [extracellular] + Galactosylglycerol [extracellular] -> H+ [cytoplasm] + Galactosylglycerol [cytoplasm]
   Note: Transport reactions without gene associations to test for growth in draft model

124. Glutamate transport via sodium symport (GLUt4)
   L-Glutamate [extracellular] + Sodium [extracellular] -> L-Glutamate [cytoplasm] + Sodium [cytoplasm]
   Note: Transport reactions without gene associations to test for growth in draft model

125. L-histidine transport via ABC system (HISabc), EC 3.6.3.21
   ATP [cytoplasm] + H2O [cytoplasm] + L-Histidine [extracellular] -> ADP [cytoplasm] + H+ [cytoplasm] + L-Histidine [cytoplasm] + Phosphate [cytoplasm]
   Note: Transport reactions without gene associations to test for growth in draft model